Copper

Organism: Bacillus subtilis 168
Source: SubtiWiki functional category

Parent categories: Cellular processes > Homeostasis > Trace metal homeostasis (Cu, Zn, Ni, Mn, Mo)

Genes and their functions:
- copA (BSU_33500): copper export, detoxification
   product: copper transporting ATPase
   reaction: ATP + Cu+ + H2O => ADP + Cu+ + H+ + phosphate (according to UniProt)
   localization: cell membrane (according to Swiss-Prot)
- copZ (BSU_33510): resistance to copper
   product: copper transport protein, metallochaperone
   reaction: transfers Cu(I) to copA [PMID 28078344]
   cofactors: carries a tetranuclear Cu(I) cluster (as [Cu4(S-Cys)4(N-His)2] cluster) [PMID 19746989]
   localization: cytoplasm (according to Swiss-Prot)
- csoR (BSU_33520): control of copper homeostasis
   product: transcription repressor
   effectors: Cu(I) ions cause release of CsoR from its operator sites
- ycnI (BSU_03940): copper homeostasis
   product: copper-binding protein
   reaction: binds a Cu2+ ion [PMID 40669668, 34400169]
   localization: cell membrane [PMID 30602489]
- ycnJ (BSU_03950): uptake of copper
   product: copper transporter
   reaction: uptake of copper [PMID 40669668, 19168619]
   localization: cell membrane [PMID 19168619]
- ycnK (BSU_03960): regulation of copper uptake
   product: transcription repressor, DeoR family
   reaction: repression of ycnK-ycnJ-ycnI expression in the presence of excess copper [PMID 22904286, 19168619]
   cofactors: copper acts as corepressor [PMID 19168619]
- yhjQ (BSU_10600): delivery of copper to laccase
   product: copper storage protein
   reaction: binding of Cu(I) ions (up to 80 ions per tetramer) to prevent copper toxicity [PMID 27991525]
